Signaling pathways in fibrotic processes involving macrophages
Role of macrophages in peritoneal dialysis-associated peritoneal fibrosis. Chenling Chu, et al. Ren Fail. 2025 Mar 5;47(1). PMC11884102, F1

Signaling pathways in fibrotic processes involving macrophages. In the typical TGF-β/smad signaling pathway, upon release of TGF-β binds to TGFR2, which recruits and activates TGFR1. Active TGFR1 phosphorylates Smad2 and Smad3, complexes with Smad4 and translocates to the nucleus. The Smad3 component of the complex binds directly to gene promoters and induces molecules such as α-SMA. In addition, Smad3 affects miRNAs and lncRNAs, influencing epigenetic modifications of DNA and histones to encode α-SMA, vimentin and E-cadherin. In the non-Smad signaling pathways, activation of the PI3K–AKT–mTOR and JAK–STAT pathways, can affect pro-fibrotic factor gene coding. The wnt/β-catenin signaling pathway can contribute to the accumulation of β-catenin in the cytoplasm leading to the induction of MMT by nuclear translocation. Wnt3a-treated macrophages promote polarization toward M2 macrophages via IL-4 or TGF-β, which facilitates the development of fibrosis. Cytokines such as VEGF and CTGF bind to the receptors and regulate fibrosis

Text mining of the figure suggests these Homo sapiens genes: TNF, SMAD2, SMAD3, SMAD4, MTOR, MMP11, CDH1
